MNXR166722: reaction in the MetaNetX namespace

Reaction: 2 oxidized [2Fe-2S]-[ferredoxin] + pentalen-13-ol + H2O = 2 reduced [2Fe-2S]-[ferredoxin] + pentalenene + O2
Not balanced or not checked.

The same reaction in each source database:
- Rhea 31703: pentalenene + 2 reduced [2Fe-2S]-[ferredoxin] + O2 + 2 H(+) = pentalen-13-ol + 2 oxidized [2Fe-2S]-[ferredoxin] + H2O
